A biochemical reaction

[Equation]
Dihydrokaempferol + [Reduced NADPH---hemoprotein reductase] + Oxygen <=> Taxifolin + [Oxidized NADPH---hemoprotein reductase] + H2O

[Compounds]
  H2O (C00001, H2O)
  Oxygen (C00007, O2)
  Dihydrokaempferol (C00974, C15H12O6)
  Taxifolin (C01617, C15H12O7)
  [Reduced NADPH---hemoprotein reductase] (C03024)
  [Oxidized NADPH---hemoprotein reductase] (C03161)

[Substrate-product pairs]
  Dihydrokaempferol / Taxifolin (RC00046)

[Pathways]
  Flavonoid biosynthesis (map00941)
  Metabolic pathways (map01100)
  Biosynthesis of secondary metabolites (map01110)

This reaction is dihydrokaempferol,[reduced NADPH---hemoprotein reductase]:oxygen oxidoreductase (3'-hydroxylating).
KEGG reaction R03124

[Enzymes]
  flavanoid 3',5'-hydroxylase (EC 1.14.14.81)
  flavonoid 3'-monooxygenase (EC 1.14.14.82)

[Orthologs]
  flavonoid 3'-monooxygenase (CYP75B1, K05280): Arabidopsis TT7
  flavonoid 3',5'-hydroxylase (CYP75A, K13083)

[Comment]
  the first step of two-step reaction (see R03125, R03124+R03639)
  subsequently R03639, catalyzed by flavonoid 3',5'-hydroxylase (ec 1.14.13.88)

[Cross-references]
  RHEA: 61115
